Pathway figure: RAP2.3 negatively regulates nitric oxide biosynthesis and related responses through a rheostat-like mechanism in Arabidopsis
Paper: RAP2.3 negatively regulates nitric oxide biosynthesis and related responses through a rheostat-like mechanism in Arabidopsis. José León, et al. J Exp Bot. 2020 May 30;71(10):3157-3171. PMC7260729, F8
Text mining of the figure suggests these Homo sapiens genes: AOC2, AOC3, AOC1

Caption: A proposed model for the regulation of NO-triggered jasmonate (JA) and ABA synthesis and signaling pathways through a RAP2.3-based rheostat-like mechanism that controls nitrate reductase (NR/NIA)-mediated NO biosynthesis and NO-regulated hypocotyl growth. Potential direct targets of RAP2.3 containing the putative RAP2.3-binding site in their gene promoters are highlighted in black. An arrow indicates promotion of a pathway by RAP2.3 whilst a blocked line indicates repression.
